Organism: Escherichia coli K-12 MG1655
Source: EcoCyc 27.1

Reaction steps:
1. 2-O-(6-phospho-α-D-mannosyl)-D-glycerate + H2O => D-mannopyranose 6-phosphate + D-glycerate (EC 3.2.1)
   enzyme: 2-O-(6-phospho-α-mannosyl)-D-glycerate hydrolase, encoded by mngB (b0732); evidence: experimental, PMID 14645248
2. ATP + D-glycerate => H+ + 2-phospho-D-glycerate + ADP (EC 2.7.1.165)
   enzyme: glycerate 2-kinase, encoded by garK (b3124); Km D-glycerate 56 µM, ATP 200 µM, D-glycerate 51 µM, ATP 61 µM; kcat ATP 2.5 /s; evidence: experimental, PMID 4887503, 9772162, 25823014, 18675808
   enzyme: glycerate 2-kinase, encoded by glxK (b0514); Km D-glycerate 86 µM, ATP 121 µM, D-glycerate 70 µM, ATP 50 µM; evidence: experimental, PMID 4887503, 25823014, 18675808. Note: The enzyme is specific for the D isomer of glycerate [PMID 4887503].

Genes (3): mngB, garK, glxK

Pathway name: 2-O-α-mannosyl-D-glycerate degradation

Identifier: PWY0-1300
Pathway class: Sugar Derivatives Degradation
Linked pathways: 2-O-(6-phospho-α-D-mannosyl)-D-glycerate -> an [HPr protein]-Nπ-phospho-L-histidine [in] + 2-O-(α-D-mannosyl)-D-glycerate [out] => 2-O-(6-phospho-α-D-mannosyl)-D-glycerate [in] + an [HPr]-L-histidine [in]; α-D-mannopyranose 6-phosphate -> D-mannose degradation I -> colanic acid building blocks biosynthesis
Evidence: experimental

Summary:
2-O-α-Mannosyl-D-glycerate (MG) is an osmolyte utilized by hyperthermophilic archaea and bacteria (see MetaCyc pathway mannosylglycerate biosynthesis I). E. coli is able to utilize MG as a carbon source but not as protection against osmotic stress. MG utilization is controlled by the divergently transcribed mngR gene and mngAB operon. MngR acts as a repressor of the expression both mngR and mngAB. MngA is the EII of a PEP-dependent sugar phosphotransferase system responsible for the uptake and phosphorylation of MG to 2-O-(6-phospho-α-mannosyl)-D-glycerate, which is subsequently converted to mannose-6-phosphate and glycerate by the α-mannosidase MngB. Glycerate can be converted to 2-phosphoglycerate by glycerate kinase I encoded by the garK gene which is also induced when cells are grown in MG. [PMID 14645248]
